arachidin-1
Mus musculus, Comparative Toxicogenomics Database, MeSH C520888

Interactions in context:
- arachidin-1 promotes the reaction [Lipopolysaccharides results in increased expression of CEBPB protein] (PMID 17316017)
- arachidin-1 inhibits the reaction [Lipopolysaccharides results in increased expression of CEBPG mRNA] (PMID 17316017)
- arachidin-1 inhibits the reaction [Lipopolysaccharides results in increased expression of CEBPG protein] (PMID 17316017)
